CHEK2 (Homo sapiens): relations recorded in PhosphoSitePlus

CHEK2 changes the state of CDC25C [PMID 7982962, 9278511, 9278512, 9543386, 9836640, 9889122 and 74 more]; ELAVL1 [PMID 17317627, 19528229, 21745814, 21862584, 23186163, 24865968 and 4 more].
CHEK2 controls phosphorylation of AATF [PMID 17157788]; AURKB [PMID 22024163, 24344188, 24798733, 29362225, 33355621]; BAIAP2L1 [PMID 18669648, 19276368, 19351860, 20068230, 20068231, 21712546 and 13 more]; BDNF [PMID 23712400]; BECN1 [PMID 19369195, 20736484, 23878393, 24685158, 25693418, 26834238 and 11 more]; BLM [PMID 26028025]; BRCA1 [PMID 10724175, 12427729, 14701743, 16651405, 18987440, 26831064 and 2 more]; CDC25A [PMID 9836640, 11298456, 12399544, 12676583, 12759351, 14559997 and 6 more]; CDC25C [PMID 7982962, 9278511, 9278512, 9543386, 9836640, 9889122 and 74 more]; CDK11B [PMID 18220336, 18452278, 18669648, 18707149, 19276368, 19651622 and 27 more]; E2F1 [PMID 12717439, 20603083, 22184068, 22496350, 27903963, 30361254 and 3 more]; E2F3 [PMID 19917728, 26921499]; ELAVL1 [PMID 17317627, 19528229, 21745814, 21862584, 23186163, 24865968 and 4 more]; FOXM1 [PMID 17101782]; H1-2 [PMID 17287340, 17446864, 17877366, 17924679, 18212344, 18452278 and 49 more]; INCENP [PMID 18691976, 20097925, 22115753, 25159151, 33355621, 37638884]; LATS2 [PMID 18669648, 21118956, 21712546, 21822051, 22115753, 22617229 and 11 more]; MAPT [PMID 7706316, 8858002, 8999860, 9108484, 9614189, 9735171 and 72 more]; MDM4 [PMID 15788536, 16163388, 16227609, 16511560, 16511572, 16943424 and 19 more]; PKM [PMID 19764811, 21712546, 21983960, 23749302, 24719451, 25850435 and 2 more]; PLIN2 [PMID 34077757]; PLIN3 [PMID 34077757]; PML [PMID 12402044]; PSME3 [PMID 21659604, 25361978]; RB1 [PMID 9315635, 10962560, 16107892, 16936279, 17380128, 19081932 and 18 more].
CHEK2 controls phosphorylation of RBM28 [PMID 18669648, 20860994, 21712546, 34953860]; REV3L [PMID 18622427, 24719451]; SIAH2 [PMID 19043406, 22878263, 23000554, 23044042, 23312004, 26751770]; TP53 [PMID 1406679, 8327466, 9254608, 9315650, 9363941, 9571186 and 428 more]; TRIM28 [PMID 15302935, 16083285, 16964243, 17287340, 17446864, 17494752 and 84 more]; TTK [PMID 18923149, 19151762, 24764296, 24798733]; ULK1 [PMID 18669648, 20363803, 21406692, 21983960, 22115753, 22322096 and 40 more]; VHL [PMID 22071692]; XRCC1 [PMID 18971944, 21712546, 21983960, 24719451].
CHEK2 has its phosphorylation controlled by ATM [PMID 9836640, 10097108, 10435585, 10744722, 10973490, 11025670 and 203 more]; ATR [PMID 10744722, 10973490, 11025670, 11085506, 11096068, 11390408 and 198 more]; JAK2 [PMID 35851582]; MAP3K20 [PMID 10744722, 10973490, 11025670, 11085506, 11096068, 11390408 and 198 more]; PLK1 [PMID 10744722, 10973490, 11025670, 11085506, 11096068, 11390408 and 198 more]; PLK3 [PMID 12242661, 16481012, 17918214]; PRKDC [PMID 10744722, 10973490, 11025670, 11085506, 11096068, 11390408 and 201 more]; TTK [PMID 10744722, 10973490, 11025670, 11085506, 11096068, 11390408 and 198 more].
CHEK2 has its state changed by ATM [PMID 9836640, 10097108, 10435585, 10744722, 10973490, 11025670 and 207 more]; ATR [PMID 10744722, 10973490, 11025670, 11085506, 11096068, 11390408 and 199 more]; PRKDC [PMID 10744722, 10973490, 11025670, 11085506, 11096068, 11390408 and 201 more].